Subunit: POU5F1
Organism: Homo sapiens

Complexes listed under this subunit:
SOX17/POU5F1: POU5F1, SOX17 [SIGNOR]